Organism: Pseudomonas aeruginosa PAO1
General function: Involved in oxidoreductase activity
Specific function: Catalyzes the NAD-dependent reduction of succinylglutamate semialdehyde into succinylglutamate. Also shows activity with decanal or succinic semialdehyde as the electron donor and NAD as the electron acceptor. No activity is detected with NADP as the electron acceptor. Therefore, is an aldehyde dehydrogenase with broad substrate specificity

Pathways:
Arginine and proline metabolism (pae00330)

Metabolites:
N2-succinylglutamate; Hydrogen ion; N-Succinyl-L-glutamate; N2-Succinyl-L-glutamic acid 5-semialdehyde; NAD; NADH; Water

Gene Ontology:
Function: catalytic activity; oxidoreductase activity; oxidoreductase activity, acting on the aldehyde or oxo group of donors; oxidoreductase activity, acting on the aldehyde or oxo group of donors, NAD or NADP as acceptor; succinylglutamate-semialdehyde dehydrogenase activity
Process: arginine catabolic process; arginine metabolic process; cellular amino acid and derivative metabolic process; cellular amino acid metabolic process; cellular metabolic process; glutamine family amino acid metabolic process; metabolic process; oxidation reduction

Protein: N-succinylglutamate 5-semialdehyde dehydrogenase (astD, PA0898); also called Succinylglutamic semialdehyde dehydrogenase, SGSD